Possible Homo sapiens genes, matched automatically to the figure's text: CD19, CD27, GC

Caption: Possible origin of WM precursors from IgM+ memory cells. Of human splenic and peripheral blood B cells, ~70% are CD27− and ~30% are CD27+. The CD27− cells comprise a mixed population that contains both naive IgM+ B cells that express germ line IgV genes and IgG+/IgA+ memory B cells that harbor mutated IgV genes (not shown). Naive B cells have not yet participated in an immune response and not yet modified their expressed IgV genes using the somatic hypermutation (SHM) pathway. In contrast, memory B cells are immunologically experienced and have engaged the SHM machinery to increase the affinity of the expressed IgV gene to the underlying antigen. The CD27+ compartment is composed equally of “switched” IgM− B cells and “unswitched” IgM+IgD+ B cells. The former have performed H chain class switch recombination (CSR) and, thereby, replaced their μH with γ/α/εH chains, while the latter have not. The great majority of CD27+IgM+ cells coexpress IgD (IgM+IgD+)—a compartment that is often referred to as “natural effector” memory. CD27+IgM+IgD− B cells, sometimes called “IgM-only” cells for short, only represent a minor population (1%) in peripheral blood and spleen. Both CD27+IgM+IgD+ and CD27+IgM+IgD− memory B cells may be precursors of WM, although the weight of the evidence seems to favor the IgM+IgD+ compartment as the stronger candidate. This compartment likely constitutes a mixture of marginal zone (MZ)-, B1- and germinal-center- (GC-) derived B cells. The CD27+IgM+IgD− compartment is better defined as it originates from a single source: the primary GC response, which often selects for mutated IGKV3-20 alleles.
Paper: Waldenström Macroglobulinemia: Clinical and Immunological Aspects, Natural History, Cell of Origin, and Emerging Mouse Models. Siegfried Janz. ISRN Hematol. 2013;2013:815325. PMC3782845, F4
Pathway figure: Possible origin of WM precursors from IgM+ memory cells
